Pathway figure: Targeting molecules common to pathways promoting angiogenesis and neuroendocrine phenotype in prostate cancer
Paper: Molecular Links Between Angiogenesis and Neuroendocrine Phenotypes in Prostate Cancer Progression. Zheng Wang, et al. Front Oncol. 2019;9:1491. PMC6985539, F1
Candidate Homo sapiens genes, from OCR of the figure and alias matching: CHGA, FOXA2, AURKA, RB1, ONECUT2, CREB1, HDAC2, RET, GRK3, ENO2

Caption: Targeting molecules common to pathways promoting angiogenesis and neuroendocrine phenotype in prostate cancer. Androgen derivation therapy (ADT) elevates cAMP level, which activates PKA, resulting in phosphorylation and activation of CREB1. Activated CREB1 directly induces transcription of several genes involved in neuroendocrine differentiation (NED) and angiogenesis, such as VEGF, ENO2, GRK3, and HDAC2. VEGF is a potent pro-angiogenic factor, while ENO2 is a neuroendocrine marker. GRK3 promotes angiogenesis, NE marker expression, and prostate cancer progression. HDAC2 is critical for prostate cancer progression that is induced by chronical bio-behavioral stress and signals from beta adrenergic receptors (ADRBs). GRK3 and HDAC2 promotes angiogenesis, at least in part through downregulating TSP1. TSP1 is well-established as an anti-angiogenesis factor. Through unclear mechanisms, CREB1 activation enhances the PRC2 function of EZH2, which is critical for NED and angiogenesis induced by ADT. In endothelial cells, VEGF induces EZH2 expression and activity, which contributes to VEGF's action in promoting angiogenesis. Loss of p53 and RB1, alone or in cooperation, promote angiogenesis and NE phenotype through multiple mechanisms (detailed in text). IL-6 pathway activation enhances angiogenesis (through inducing VEGF) and NE phenotype (through inducing CHGA). AURKA interacts with N-Myc and regulates the stability of the latter, which promotes NED. AURKA and AURKB regulate angiogenesis in endothelial and neuroblastoma cells. HIF1A promotes angiogenesis through inducing VEGF. Moreover, it also cooperates with FoxA2 to promote NED and tumorigenesis. ONECUT2 has recently emerged as a master regulator of NED. Recent studies have also implicated receptor tyrosine kinase RET in regulating NED and angiogenesis. Novel strategies targeting the proteins and pathways that regulate both prominent phenotypes may be effective to treat NEPC (detailed in text).
